Release of G Proteins leads to Opening of G protein gated inward rectifying K channels
Key event relationship 1564, AOP-Wiki
Upstream event: Release of G Proteins
Downstream event: Opening of G protein gated inward rectifying K channels

Part of:
- Mu Opioid Receptor Agonism leading to Analgesia via K Channel Opening (AOP 233)
- Serotonin 1A Receptor Agonism leading to Anti-depressant Activity via K Channel Opening (AOP 235)